Pathway: Rheumatoid arthritis
KEGG reference pathway map05323
Class: Human Diseases > Immune disease

Rheumatoid arthritis (RA) is a chronic autoimmune joint disease where persistent inflammation affects bone remodeling leading to progressive bone destruction. In RA, abnormal activation of the immune system elevates pro-inflammatory cytokines and chemokines levels, which can promote synovial angiogenesis and leukocyte infiltration. The synovium forms a hyperplastic pannus with infiltrated macrophage-like and fibroblast-like synoviocytes and invades joints by secreting proteinases and inducing osteoclast differentiation.

[Interactions and regulation]
* CD80/CD86 activates CD28 and CTLA4.
* VEGFA activates FLT1.
* ANGPT1 binds TEK.
* MHC2 activates TRAV/TRBV.
* ITGAL/ITGB2 binds ICAM1.
* TLR2/TLR4 indirectly activates JUN/FOS.
* TNFSF11 activates TNFRSF11A.

[Orthologs on the map]
* cathepsin L (CTSL, K01365) [EC 3.4.22.15]: human CTSL
* cathepsin K (CTSK, K01371) [EC 3.4.22.38]: human CTSK
* matrix metalloproteinase-1 (interstitial collagenase) (MMP1, K01388) [EC 3.4.24.7]: human MMP1
* matrix metalloproteinase-3 (stromelysin 1, progelatinase) (MMP3, K01394) [EC 3.4.24.17]: human MMP3
* V-type H+-transporting ATPase subunit H (ATPeV1H, K02144): human ATP6V1H; budding yeast VMA13
* V-type H+-transporting ATPase subunit A (ATPeV1A, ATP6A, K02145) [EC 7.1.2.2]: human ATP6V1A; budding yeast VMA1
* V-type H+-transporting ATPase subunit d (ATPeV0D, ATP6D, K02146): human ATP6V0D2, ATP6V0D1; budding yeast VMA6
* V-type H+-transporting ATPase subunit B (ATPeV1B, ATP6B, K02147): human ATP6V1B1, ATP6V1B2; budding yeast VMA2
* V-type H+-transporting ATPase subunit C (ATPeV1C, ATP6C, K02148): human ATP6V1C2, ATP6V1C1; budding yeast VMA5
* V-type H+-transporting ATPase subunit D (ATPeV1D, ATP6M, K02149): human ATP6V1D; budding yeast VMA8
* V-type H+-transporting ATPase subunit E (ATPeV1E, ATP6E, K02150): human ATP6V1E1, ATP6V1E2; budding yeast VMA4
* V-type H+-transporting ATPase subunit F (ATPeV1F, ATP6S14, K02151): human ATP6V1FP2, ATP6V1F; budding yeast VMA7
* V-type H+-transporting ATPase subunit G (ATPeV1G, ATP6G, K02152): human ATP6V1G3, ATP6V1G2, ATP6V1G1; budding yeast VMA10
* V-type H+-transporting ATPase subunit e (ATPeV0E, ATP6H, K02153): human ATP6V0E2, ATP6V0E1; budding yeast VMA9
* V-type H+-transporting ATPase subunit a (ATPeV0A, ATP6N, K02154): human TCIRG1, ATP6V0A2, ATP6V0A4, ATP6V0A1; budding yeast STV1, VPH1
* V-type H+-transporting ATPase 16kDa proteolipid subunit (ATPeV0C, ATP6L, K02155): human ATP6V0C; budding yeast VMA3, VMA11
* tumor necrosis factor superfamily, member 2 (TNF, TNFA, K03156): human TNF
* lymphotoxin beta (TNF superfamily, member 3) (LTB, TNFC, K03157): human LTB
* V-type H+-transporting ATPase 21kDa proteolipid subunit (ATPeV0B, ATP6F, K03661): human ATP6V0B; budding yeast VMA16
* V-type H+-transporting ATPase S1 subunit (ATPeVS1, ATP6S1, K03662): human ATP6AP1
* proto-oncogene protein c-fos (FOS, K04379): human FOS
* interleukin 1 alpha (IL1A, K04383): human IL1A
* transcription factor AP-1 (JUN, K04448): human JUN
* interleukin 1 beta (IL1B, K04519): human IL1B
* interferon gamma (IFNG, K04687): human IFNG
* FMS-like tyrosine kinase 1 (FLT1, VEGFR1, K05096) [EC 2.7.10.1]: human FLT1
* endothelial-specific receptor tyrosine kinase (TEK, TIE2, K05121) [EC 2.7.10.1]: human TEK
* tumor necrosis factor receptor superfamily member 11A (TNFRSF11A, RANK, K05147): human TNFRSF11A
* parathyroid hormone (PTH, K05261): human PTH
* interleukin 6 (IL6, K05405): human IL6
* C-C motif chemokine 3 (CCL3, K05408): human 101060267, CCL3L3, CCL3, CCL3L1
* CD80 antigen (CD80, K05412): human CD80
* CD86 antigen (CD86, K05413): human CD86
* interleukin 11 (IL11, K05417): human IL11
* interleukin 23 subunit alpha (IL23A, K05426): human IL23A
* granulocyte-macrophage colony-stimulating factor (CSF2, GMCSF, K05427): human CSF2
* interleukin 15 (IL15, K05433): human IL15
* vascular endothelial growth factor A (VEGFA, K05448): human VEGFA
* macrophage colony-stimulating factor 1 (CSF1, MCSF, K05453): human CSF1
* angiopoietin 1 (ANGPT1, K05465): human ANGPT1
* tumor necrosis factor ligand superfamily member 11 (TNFSF11, RANKL, K05473): human TNFSF11
* tumor necrosis factor ligand superfamily member 13 (TNFSF13, APRIL, K05475): human TNFSF13
* tumor necrosis factor ligand superfamily member 13B (TNFSF13B, TNFSF20, K05476): human TNFSF13B
* interleukin 18 (IL18, IL1F4, K05482): human IL18
* interleukin 17A (IL17A, CTLA8, K05489): human IL17A
* C-X-C motif chemokine 1/2/3 (CXCL1_2_3, GRO, K05505): human CXCL1, CXCL2, CXCL3
* C-X-C motif chemokine 5/6 (CXCL5_6, SCYB5_6, K05506): human CXCL6, CXCL5
* integrin alpha L (ITGAL, CD11a, K05718): human ITGAL
* integrin beta 2 (ITGB2, CD18, K06464): human ITGB2
* CD28 antigen (CD28, K06470): human CD28
* intercellular adhesion molecule 1 (ICAM1, CD54, K06490): human ICAM1
* cytotoxic T-lymphocyte-associated protein 4 (CTLA4, CD152, K06538): human CTLA4
* MHC class II antigen (MHC2, K06752): human 100507709, 100507714, 100509457, 101060835, HLA-DMA, HLA-DMB, HLA-DOA, HLA-DOB, HLA-DPA1, HLA-DPB1, HLA-DQA1, HLA-DQA2, HLA-DQB1, HLA-DQB2, HLA-DRA, HLA-DRB1, HLA-DRB3, HLA-DRB4, HLA-DRB5
* immunoglobulin heavy chain (IGH, K06856): human IGH
* interleukin 8 (IL8, CXCL8, K10030): human CXCL8
* C-X-C motif chemokine 12 (CXCL12, K10031): human CXCL12
* toll-like receptor 2 (TLR2, CD282, K10159): human TLR2
* toll-like receptor 4 (TLR4, CD284, K10160): human TLR4
* T cell receptor alpha chain V region (TRAV, K10784)
* T-cell receptor beta chain V region (TRBV, K10785)
* C-C motif chemokine 5 (CCL5, K12499): human CCL5
* transforming growth factor beta-1 (TGFB1, K13375): human TGFB1
* transforming growth factor beta-2 (TGFB2, K13376): human TGFB2
* transforming growth factor beta-3 (TGFB3, K13377): human TGFB3
* tartrate-resistant acid phosphatase type 5 (ACP5, K14379) [EC 3.1.3.2]: human ACP5
* C-C motif chemokine 2 (CCL2, MCP1, K14624): human CCL2
* C-C motif chemokine 20 (CCL20, K14625): human CCL20

[Compounds]
* H+ (C00080)
* Prostaglandin E2 (C00584)
* Vitamin D3 (C05443)

[Diseases]
* Rheumatoid arthritis (H00630)

[Related pathways]
* VEGF signaling pathway (map04370)
* Osteoclast differentiation (map04380)
* Toll-like receptor signaling pathway (map04620)
* Th17 cell differentiation (map04659)
* T cell receptor signaling pathway (map04660)
* Leukocyte transendothelial migration (map04670)

[References]
* Zwerina J et al. Pathogenesis of rheumatoid arthritis: targeting cytokines. Ann N Y Acad Sci 1051:716-29 (2005) doi:10.1196/annals.1361.116
* Szekanecz Z et al. Chemokines and chemokine receptors in arthritis. Front Biosci (Schol Ed) 2:153-67 (2010) doi:10.2741/53
* Isaacs JD. The changing face of rheumatoid arthritis: sustained remission for all? Nat Rev Immunol 10:605-11 (2010) doi:10.1038/nri2804
* Strand V et al. Biologic therapies in rheumatology: lessons learned, future directions. Nat Rev Drug Discov 6:75-92 (2007) doi:10.1038/nrd2196
* Bartok B and Firestein GS. Fibroblast-like synoviocytes: key effector cells in rheumatoid arthritis. Immunol Rev 233:233-55 (2010) doi:10.1111/j.0105-2896.2009.00859.x
* Dai SM et al. Cellular targets of interleukin-18 in rheumatoid arthritis. Ann Rheum Dis 66:1411-8 (2007) doi:10.1136/ard.2006.067793
* Koch AE. Review: angiogenesis: implications for rheumatoid arthritis. Arthritis Rheum 41:951-62 (1998) PMID:9627005
* Szekanecz Z et al. Angiogenesis and vasculogenesis in rheumatoid arthritis. Curr Opin Rheumatol 22:299-306 (2010) doi:10.1097/BOR.0b013e328337c95a
* Brunner-Weinzierl MC et al. Multiple functions for CD28 and cytotoxic T lymphocyte antigen-4 during different phases of T cell responses: implications for arthritis and autoimmune diseases. Arthritis Res Ther 6:45-54 (2004) doi:10.1186/ar1158
* Theill LE et al. RANK-L and RANK: T cells, bone loss, and mammalian evolution. Annu Rev Immunol 20:795-823 (2002) doi:10.1146/annurev.immunol.20.100301.064753
* Mensah KA et al. The emerging field of osteoimmunology. Immunol Res 45:100-13 (2009) doi:10.1007/s12026-009-8093-x
* Takayanagi H et al. Interplay between interferon and other cytokine systems in bone metabolism. Immunol Rev 208:181-93 (2005) doi:10.1111/j.0105-2896.2005.00337.x
* Takayanagi H. New immune connections in osteoclast formation. Ann N Y Acad Sci 1192:117-23 (2010) doi:10.1111/j.1749-6632.2009.05303.x
* Nakashima T and Takayanagi H. Osteoimmunology: crosstalk between the immune and bone systems. J Clin Immunol 29:555-67 (2009) doi:10.1007/s10875-009-9316-6
* Nakashima T and Takayanagi H. Osteoclasts and the immune system. J Bone Miner Metab 27:519-29 (2009) doi:10.1007/s00774-009-0089-z
* Takayanagi H. Osteoimmunology: shared mechanisms and crosstalk between the immune and bone systems. Nat Rev Immunol 7:292-304 (2007) doi:10.1038/nri2062
* Fox DA et al. Cell-cell interactions in rheumatoid arthritis synovium. Rheum Dis Clin North Am 36:311-23 (2010) doi:10.1016/j.rdc.2010.02.004
* Rho J et al. Osteoimmunology: interactions of the immune and skeletal systems. Mol Cells 17:1-9 (2004)
* PubMed ids linked to this entry: 11861618, 15055519, 15059264, 16127012, 16313349, 17195034, 17380158, 17502360, 19184540, 19455385, 19585227, 20036936, 20193003, 20305562, 20392226, 20510236, 20651747, 9627005
